Caption: Mitochondrial disorders in septic cardiomyopathy. Increased reactive oxygen species (ROS) and nitric oxide (NO) production may cause direct oxidative or nitrosative damage and inhibition of oxidative phosphorylation (OXPHOS) complexes, leading to decreased O2 consumption and proton-motive force between the intermembrane space and the matrix (∆p). Reduced calcium (Ca2+) uptake by and increased Ca2+ leakage from the sarcoplasmic reticulum result in cytosolic and mitochondrial Ca2+ overload. Increased ROS/NO production, along with Ca2+ overload trigger the opening of the mitochondrial permeability transition pore (mPTP). This results in mitochondrial uncoupling of adenosine triphosphate (ATP) synthesis from O2 consumption (i.e., OXPHOS uncoupling) and a decreased ∆p. Altered mitochondrial cyclic adenosine monophosphate (cAMP) protein kinase A (PKA) signaling also promotes OXPHOS uncoupling and decreased ∆p. Decreased ∆p leads to ATP synthase (FOF1) inhibition and energy deficit. The mPTP opening and other mechanisms, as yet poorly described, induce externalization of mitochondrial components to the cytosol and the extracellular space that activates the inflammation pathway. Decreased ∆p, the presence of oxidized proteins, and externalization of mitochondrial components in the cytosol activate intrinsic apoptosis, leading to reduction in myofilament response to Ca2+. Although ∆p and the presence of oxidized proteins activate auto-mitophagy, RhoA-ROCK activation results in automitophagy failure. As increased ROS production, cytosolic Ca2+ overload and energy deficit activate mitochondrial biogenesis, and peroxisome proliferator-activated receptor γ coactivator 1 alpha (PGC-1 alpha) disorders result in mitochondrial biogenesis failure. Overall, increased inflammation, energy deficit, reduced myofilament response to Ca2+, impaired automitophagy, and failure in mitochondrial biogenesis are the features of mitochondrial disorders in septic cardiomyopathy. ADP: adenosine diphosphate; CI, CII, CIII, and CIV: the four complexes in the mitochondrial respiratory chain; mtDNA: mitochondrial DNA; RYR: ryanodine receptor; SERCA: sarcoendoplasmic reticulum Ca2+ pump.
Paper: Involvement of Mitochondrial Disorders in Septic Cardiomyopathy. Arthur Durand, et al. Oxid Med Cell Longev. 2017;2017:4076348. PMC5671744, Figure 2
Pathway figure: Mitochondrial disorders in septic cardiomyopathy
